Text mining of the figure suggests these Homo sapiens genes: PKD1P4, MMP8, EDA, NHS, BMP1, BMP2, BMP3, BMP4, BMP5, BMP6, BMP7, BMP8A, BMP8B, BMP10, BMP15, GDF1, GDF2, GDF3, GDF5, GDF6, GDF7, MAN2C1

Caption: (a) Synthetic pathway for the preparation of hydrogels with non-fouling and controlled drug release properties based on a graft copolymer derivative of HA. (b) Synthetic pathway for the preparation of hydrogels with non-fouling and controlled drug release properties based on a graft copolymer derivative of HA.
Paper: Recent Advances in Surface Nanoengineering for Biofilm Prevention and Control. Part II: Active, Combined Active and Passive, and Smart Bacteria-Responsive Antibiofilm Nanocoatings. Paul Cătălin Balaure, et al. Nanomaterials (Basel). 2020 Aug;10(8):1527. PMC7466637, F15a
Pathway figure: Recent Advances in Surface Nanoengineering for Biofilm Prevention and Control. Part II: Active, Combined Active and Passive, and Smart Bacteria-Responsive Antibiofilm Nanocoatings
